Automatic matches of the figure's words to Homo sapiens gene names (unchecked): EGF, IGF1, TRPV2, TRPV4, TRPV3, CS

Caption: TRPVs and neural stem cell proliferation. The Scheme shows the TRPVs’ activation signals and related pathways for neural stem cell proliferation. Purple arrow = PI3K participation in TRPV cell membrane localization. Once in the membrane (black arrow in the left) TRPVs can be activated promoting Ca2+ entrance (green arrows). TRPV3 and 4 are negatively regulated by CaM (blunt brown arrow) and can be activated by PKC (blue arrow) through GPCR DAG and Ca2+ release (black arrows in the right). Yellow arrow = extracellular Ca2+ influence TRPV4 activity. Created using BioRender.com
Paper: Calcium and Neural Stem Cell Proliferation. Dafne Astrid Díaz-Piña, et al. Int J Mol Sci. 2024 Apr;25(7). PMC11012558, F4
Pathway figure: TRPVs and neural stem cell proliferation
